cytochrome P450 family 94 subfamily A2
KEGG ortholog K20768
Symbol: CYP94A2
